Reaction: H2O + Met-enkephalin-Lys <-> L-Lysine + MET-enkephalin (SABIO-RK)
MetaNetX Reaction: MNXR131237

Homo sapiens: carboxypeptidase M (EC 3.4.17.12), CPM (P14384). Source: Human carboxypeptidase M. Purification and characterization of a membrane-bound carboxypeptidase that cleaves peptide hormones (PMID 2914904).
  Met-enkephalin-Lys + H2O => L-Lysine + MET-enkephalin; tissue placenta; rate law Michaelis-Menten; pH 7, 37 °C; kcat/Km(Met-enkephalin-Lys) 3e+04 M^-1 s^-1, Km(Met-enkephalin-Lys) 0.000375 M, concentration(unknown compound) 5e-05 to 0.0002 mg/ml, kcat 11.05 s^-1, concentration(Met-enkephalin-Lys) 5e-07 to 0.001 M